MNXR154984: Production of Tetradecadienoylcarnitine

Reaction: Tetradecadienoyl Coenzyme A (MNXM1094279) + (R)-carnitine (MNXM1105737) = CoA (MNXM727276) + Tetradecadienoyl Carnitine (MNXM744905)
Not balanced or not checked.
Compounds:
- Tetradecadienoyl Coenzyme A (MNXM1094279; biggM:tetdec2coa)
- (R)-carnitine (MNXM1105737; chebi:16347), C7H15NO3, charge 0, SMILES C[N+](C)(C)C[C@H](O)CC(=O)[O-]
- CoA (MNXM727276; chebi:57287), C21H32N7O16P3S, charge -4, SMILES CC(C)(COP(=O)([O-])OP(=O)([O-])OC[C@H]1O[C@@H](N2C=NC3=C2N=CN=C3N)[C@H](O)[C@@H]1OP(=O)([O-])[O-])[C@@H](O)C(=O)NCCC(=O)NCCS
- Tetradecadienoyl Carnitine (MNXM744905; biggM:tetdec2crn), C21H37NO4, charge 0, SMILES CCCCCCCC/C=C\C=C\CC(=O)OC(CC(=O)[O-])C[N+](C)(C)C

The same reaction in each source database:
- BiGG C142CPT1 (Production of Tetradecadienoylcarnitine): Coenzyme A + Tetradecadienoyl Carnitine = L-Carnitine + Tetradecadienoyl Coenzyme A
